Igsf9b-Magi1/2 complex
Organism: Rattus norvegicus
Source: CORUM 5.0

Subunits:
Igsf9b
Magi2